EC 1.1.1.163: cyclopentanol dehydrogenase

Class: Oxidoreductases (EC 1.-.-.-) > Acting on the CH-OH group of donors (EC 1.1.-.-) > With NAD(+) or NADP(+) as acceptor (EC 1.1.1.-)
Reaction catalysed:
- cyclopentanol + NAD(+) = cyclopentanone + NADH + H(+)
Rhea reactions: cyclopentanol + NAD(+) = cyclopentanone + NADH + H(+) (RHEA:11728)
Comments:
- 4-Methylcyclohexanol and cyclohexanol can also act as substrates.
Pathways recorded on its proteins:
- Alcohol metabolism; cyclopentanol degradation; 5-valerolactone from cyclopentanol (2)

Swiss-Prot proteins (2 in 2 organisms):
- Comamonas sp. (strain NCIMB 9872): cpnA (Q8GAV9)
- Comamonas testosteroni (Pseudomonas testosteroni): cpnA (Q937L4)
